unm_m514 (ZFIN:ZDB-GENE-070117-315)
Organism: Danio rerio
Type: Gene Ontology causal activity model

Annotated activities:
- ZDB-GENE-070117-315 acts causally upstream of or within ventricular system development [PMID 9007242]
- ZDB-GENE-070117-315 acts causally upstream of or within central nervous system maturation [PMID 9007242]